Organisms with evidence: Methylobacillus flagellatus, Saccharomyces cerevisiae, Escherichia coli str. K-12 substr. MG1655, Leuconostoc mesenteroides, Homo sapiens, Arabidopsis thaliana, Bacillus subtilis
Source: MetaCyc

Reaction steps:
1. D-glucopyranose 6-phosphate + NADP+ => 6-phospho D-glucono-1,5-lactone + NADPH + H+ (EC 1.1.1.49)
   enzyme: glucose-6-phosphate dehydrogenase [Methylobacillus flagellatus], encoded by zwf (Q9L9P7); inhibited by ATP, D-ribulose 5-phosphate
   enzyme: glucose-6-phosphate dehydrogenase [Saccharomyces cerevisiae], encoded by ZWF1 (YNL241C)
   enzyme: NADP+-dependent glucose-6-phosphate dehydrogenase [Escherichia coli], encoded by zwf (b1852); inhibited by NADPH (competitive); located in cytosol
   enzyme: glucose-6-phosphate 1-dehydrogenase [Leuconostoc mesenteroides], encoded by zwf (P11411); inhibited by pyridoxal 5'-phosphate (competitive), 1-fluoro-2,4-dinitrobenzene
   enzyme: glucose-6-phosphate 1-dehydrogenase [Homo sapiens], encoded by G6PD (P11413)
2. 6-phospho D-glucono-1,5-lactone + H2O => H+ + D-gluconate 6-phosphate (EC 3.1.1.31)
   enzyme: 6-phosphogluconolactonase [Homo sapiens], encoded by H6PD (O95479); located in endoplasmic reticulum
   enzyme: 6-phosphogluconolactonase, gene not recorded
   enzyme: 6-phosphogluconolactonase [Homo sapiens], encoded by PGLS (O95336)
   enzyme: 6-phosphogluconolactonase [Escherichia coli], encoded by pgl (b0767); located in cytosol
   enzyme: 6-phosphogluconolactonase [Arabidopsis thaliana], encoded by AT5G24400; located in peroxisome, chloroplast
3. D-gluconate 6-phosphate + NADP+ => D-ribulose 5-phosphate + CO2 + NADPH (EC 1.1.1.44)
   enzyme: 6-phosphogluconate dehydrogenase [Homo sapiens], encoded by PGD (P52209)
   enzyme: 6-phosphogluconate dehydrogenase, decarboxylating [Escherichia coli], encoded by gnd (b2029); inhibited by ATP (competitive), β-D-fructose 1,6-bisphosphate, D-ribulose 5-phosphate, NADPH (competitive); located in cytosol
   enzyme: 6-phosphogluconate dehydrogenase (decarboxylating) [Bacillus subtilis], encoded by gndA (BSU23860)

Genes (10): zwf, ZWF1, G6PD, H6PD, PGLS, pgl, AT5G24400, PGD, gnd, gndA

Pathway name: pentose phosphate pathway (oxidative branch) I

Identifier: OXIDATIVEPENT-PWY
Pathway class: Pentose Phosphate Pathways
Part of: pentose phosphate pathway
Linked pathways: D-ribulose 5-phosphate -> pentose phosphate pathway (non-oxidative branch) I; D-gluconate 6-phosphate -> Entner-Doudoroff shunt
Expected taxonomic range: Eukaryota; Bacteria
